Data on one enzyme class from the literature (BRENDA)
Reaction: a [protein]-L-lysine + 2-oxoglutarate + O2 = a [protein]-(3S)-3-hydroxy-L-lysine + succinate + CO2

Natural substrates and products:
- enzyme additionally displays slow Fe(II)-stimulated conversion of 2-oxoglutarate to succinate in the absence of a substrate; Drosophila melanogaster [Markolovic 2018]
- a [protein]-L-lysine + 2-oxoglutarate + O2 -> a [protein]-(3S)-3-hydroxy-L-lysine + succinate + CO2; Drosophila melanogaster [Markolovic 2018]

Substrates and products:
- JMJD7 has divalent cation-dependent protease activities that preferentially cleave the tails of histones 2, 3, or 4 containing methylated arginines. After the initial specific cleavage, JMJD7, acting as aminopeptidase, progressively digests the C-terminal products; Mus musculus [Liu 2017]
- enzyme additionally displays slow Fe(II)-stimulated conversion of 2-oxoglutarate to succinate in the absence of a substrate; Homo sapiens [Markolovic 2018]
- [protein]-L-lysine + 2-oxoglutarate + O2 -> [protein]-(3S)-3-hydroxy-L-lysine + succinate + CO2 (substrate is Developmentally Regulated GTP Binding Protein 1); Homo sapiens [Markolovic 2018]
- [protein]-L-lysine + 2-oxoglutarate + O2 -> [protein]-(3S)-3-hydroxy-L-lysine + succinate + CO2 (substrate is Developmentally Regulated GTP Binding Protein 2); Homo sapiens [Markolovic 2018]

Inhibitors (-):
- 2-[(3-fluoro-3'-methoxy[1,1'-biphenyl]-4-yl)carbamoyl]cyclopent-1-ene-1-carboxylic acid; Homo sapiens [Zhang 2021]
- 2-[3-(3,4-dimethoxyphenyl)propanamido]benzoic acid; Homo sapiens [Zhang 2021]
- 3-amino-N-[3-(4-amino-4-methylcyclohexyl)pyridin-2-yl]-6-[3-(trifluoromethyl)pyridin-2-yl]-2,3-dihydropyrazine-2-carboxamide; Homo sapiens [Zhang 2021]
- 5-(1,3-benzothiazol-2-yl)-N-propylthiophene-2-carboxamide; Homo sapiens [Zhang 2021]
- 7-[phenyl[(pyridin-2-yl)amino]methyl]quinolin-8-ol; Homo sapiens [Zhang 2021]
- [8-[(2,4-dichlorobenzoyl)oxy]quinolin-5-yl]azinic acid (compound efficiently binds to JMJD7 in vitro. In a cellular assay, the compound displays good inhibitory activity against cancer cell lines expressing a high level of JMJD7); Homo sapiens [Zhang 2021]
- ethyl 2-[[(4-nitrophenyl)methanesulfonyl]carbamoyl]pyridine-4-carboxylate; Homo sapiens [Zhang 2021]

IC50:
- 0.0066 mM for [8-[(2,4-dichlorobenzoyl)oxy]quinolin-5-yl]azinic acid (pH not specified in the publication, temperature not specified in the publication); Homo sapiens [Zhang 2021]
- 0.0072 mM for 2-[(3-fluoro-3'-methoxy[1,1'-biphenyl]-4-yl)carbamoyl]cyclopent-1-ene-1-carboxylic acid (pH not specified in the publication, temperature not specified in the publication); Homo sapiens [Zhang 2021]
- 0.011 mM for 5-(1,3-benzothiazol-2-yl)-N-propylthiophene-2-carboxamide (pH not specified in the publication, temperature not specified in the publication); Homo sapiens [Zhang 2021]
- 0.0282 mM for ethyl 2-[[(4-nitrophenyl)methanesulfonyl]carbamoyl]pyridine-4-carboxylate (pH not specified in the publication, temperature not specified in the publication); Homo sapiens [Zhang 2021]
- 0.0316 mM for 7-[phenyl[(pyridin-2-yl)amino]methyl]quinolin-8-ol (pH not specified in the publication, temperature not specified in the publication); Homo sapiens [Zhang 2021]
- 0.0332 mM for 2-[3-(3,4-dimethoxyphenyl)propanamido]benzoic acid (pH not specified in the publication, temperature not specified in the publication); Homo sapiens [Zhang 2021]
- 0.0501 mM for 3-amino-N-[3-(4-amino-4-methylcyclohexyl)pyridin-2-yl]-6-[3-(trifluoromethyl)pyridin-2-yl]-2,3-dihydropyrazine-2-carboxamide (pH not specified in the publication, temperature not specified in the publication); Homo sapiens [Zhang 2021]

Function:
- physiological function (enzyme interacts with Developmentally Regulated GTP Binding Proteins 1 and 2, DRG1/2); Homo sapiens [Markolovic 2018]
- physiological function (knockdown of JMJD7 correlates with increased posterior wing compartment size, likely through an increase in cell size); Drosophila melanogaster [Markolovic 2018]
- physiological function (the content of arginine methylation of both histones H3R2/H4R3 and overall H3/H4 is increased with the knockout of JMJD7, and the colony-forming abilities of JMJD7-deficient MDA-MB-231 cells are greatly decreased); Mus musculus [Liu 2017]

Localisation:
- cytoplasm; Homo sapiens [Markolovic 2018]
- nucleus; Homo sapiens [Markolovic 2018]

Source tissue:
- head and neck squamous cell carcinoma cell; Homo sapiens [Cheng 2017]

Variants:
- H178A (almost complete loss of activity); Homo sapiens [Markolovic 2018]

Crystal structure:
- in presence of Mn2+ and 2-oxoglutarate, to 2.2 A resolution. JMJD7 crystallizes as an oligomer with two or four molecules in each asymmetric unit; Homo sapiens [Markolovic 2018]

Application:
- medicine (in head and neck squamous cell carcinoma, a read-through fusion gene JMJD7-PLA2G4B is present, splicing neighboring JMJD7 and phospholipase A2, group IVB (PLA2G4B) genes together. Ablation of JMJD7-PLA2G4B significantly inhibits proliferation of head and neck squamous cell carcinoma cells by promoting G1 cell cycle arrest and increased starvation-induced cell death compared to JMJD7-only knockdown head and neck squamous cell carcinoma cells. JMJD7-PLA2G4B modulates phosphorylation of protein kinase B to promote head and neck squamous cell carcinoma cell survival. JMJD7-PLA2G4B also regulates an E3 ligase S-phase kinase-associated protein 2 to control the cell cycle progression from G1 phase to S phase by inhibiting cyclin-dependent kinase inhibitor 1 and 1B expression); Homo sapiens [Cheng 2017]

Enzyme: EC 1.14.11.63: peptidyl-lysine (3S)-dioxygenase.
Class: Oxidoreductases > Acting on paired donors, with incorporation or reduction of molecular oxygen > With 2-oxoglutarate as one donor, and incorporation of one atom of oxygen into each donor
Synonyms: JmjC domain-containing protein 7, JMJD7, Jumonji domain-containing protein 7
Protein:
- JMJD7 (P0C870); Homo sapiens [Cheng 2017]
- JMJD7 (P0C870) (bifunctional peptidase and (3S)-lysyl hydroxylase JMJD7); Homo sapiens [Markolovic 2018]
- Jmjd7 (P0C872); Homo sapiens [Zhang 2021]
- Jmjd7 (P0C872) (bifunctional peptidase and (3S)-lysyl hydroxylase JMJD7); Mus musculus [Liu 2017]
- JMJD7 (Q9VU77); Drosophila melanogaster [Markolovic 2018]
Names used:
- JMJD7; Drosophila melanogaster, Homo sapiens [Markolovic 2018, Cheng 2017]
- Jumonji domain-containing protein 7; Drosophila melanogaster, Homo sapiens [Markolovic 2018]

References:
[Markolovic 2018] Markolovic, S.; Zhuang, Q.; Wilkins, S.E.; Eaton, C.D.; Abboud, M.I.; Katz, M.J.; McNeil, H.E.; Lesniak, R.K.; Hall, C.; Struwe, W.B.; Konietzny, R.; Davis, S.; Yang, M.; Ge, W.; Benesch, J.L.P.; Kessler, B.M.; Ratcliffe, P.J.; Cockman, M.E.; Fischer, R.; Wappner, P.; Chowdhury, R.; Coleman, M.L.; Schofield, C.J. The Jumonji-C oxygenase JMJD7 catalyzes (3S)-lysyl hydroxylation of TRAFAC GTPases (2018), Nat. Chem. Biol., 14, 688-695 .
[Liu 2017] Liu, H.; Wang, C.; Lee, S.; Deng, Y.; Wither, M.; Oh, S.; Ning, F.; Dege, C.; Zhang, Q.; Liu, X.; Johnson, A.M.; Zang, J.; Chen, Z.; Janknecht, R.; Hansen, K.; Marrack, P.; Li, C.Y.; Kappler, J.W.; Hagman, J.; Zhang, G. Clipping of arginine-methylated histone tails by JMJD5 and JMJD7 (2017), Proc. Natl. Acad. Sci. USA, 114, E7717-E7726 .
[Zhang 2021] Zhang, W.; Li, K.; Wang, T.; Wu, M.; Li, L. Discovery of JMJD7 inhibitors with the aid of virtual screening and bioactivity evaluation (2021), Bioorg. Med. Chem. Lett., 45, 128139 .
[Cheng 2017] Cheng, Y.; Wang, Y.; Li, J.; Chang, I.; Wang, C.Y. A novel read-through transcript JMJD7-PLA2G4B regulates head and neck squamous cell carcinoma cell proliferation and survival (2017), Oncotarget, 8, 1972-1982 .